CylD protein
KEGG ortholog K11048
Symbol: cylD
